Type: peptide

Targets:
1. herpes virus entry mediator [TNFRSF14] (non-selective; human)
2. lymphotoxin β receptor [LTBR] (non-selective; human)

Ligand: LIGHT